Pathway figure: Hypothetical network based on differentially expressed transcription factors and DEmiRNAs
Paper: Systems biology of interstitial lung diseases: integration of mRNA and microRNA expression changes. Ji-Hoon Cho, et al. BMC Med Genomics. 2011;4:8-8. PMC3035594, F4
Text mining of the figure suggests these Homo sapiens genes: WNT6, ACTG2, WNT16, WNT8B, WNT10B, WNT8A, ACTA2, WNT4, WNT5B, ACTC1, WNT7B, WNT5A, WNT11, WNT1, ACTA1, WNT3, WNT10A, WNT9B, ACTG1, WNT7A, WNT2B, ACTB, WNT3A, WNT9A, WNT2

Caption: A hypothetical network based on differentially expressed transcription factors and DEmiRNAs. Molecular interactions obtained from protein-protein interactions, KEGG pathway interactions, putative transcriptional regulatory interactions derived from 1423 DEGs, and predicted DEmiRNA and DETF interactions were combined. (A). The network containing 689 nodes composed of 22 DETFs (open squares), 618 DEGs (filled circles) and 49 DEmiRNAs (filled triangles) and 1391 non-redundant interactions was generated. The network can be grouped into 7 modules (as indicated) based on the connectivity of nodes - the more interacted nodes are grouped together. (B) This figure displays only the network consisting of the DETF (with known binding sites) and their cognate DEmiRNAs. The transcription factors, which do not have well characterized binding site information were not used in prediction of interactions, and are shown as open circles.
